RHEA:25780: UDP-N-acetyl-D-mannosamine dehydrogenase

Enzyme classification: EC 1.1.1.336, UDP-N-acetyl-D-mannosamine dehydrogenase
Equation: UDP-N-acetyl-alpha-D-mannosamine + 2 NAD(+) + H2O = UDP-N-acetyl-alpha-D-mannosaminouronate + 2 NADH + 3 H(+)
Left side:
- UDP-N-acetyl-alpha-D-mannosamine [UDP-N-acetyl-α-D-mannosamine(2−)]: CHEBI:68623; formula C17H25N3O17P2, charge -2; SMILES CC(=O)N[C@@H]1[C@@H](OP(=O)([O-])OP(=O)([O-])OC[C@H]2O[C@@H](n3ccc(=O)[nH]c3=O)[C@H](O)[C@@H]2O)O[C@H](CO)[C@@H](O)[C@@H]1O
- H2O [water]: CHEBI:15377; formula H2O, charge 0; SMILES O
- 2 x NAD(+) [NAD(1−)]: CHEBI:57540; formula C21H26N7O14P2, charge -1; SMILES NC(=O)c1ccc[n+]([C@@H]2O[C@H](COP(=O)([O-])OP(=O)([O-])OC[C@H]3O[C@@H](n4cnc5c(N)ncnc54)[C@H](O)[C@@H]3O)[C@@H](O)[C@H]2O)c1
Right side:
- UDP-N-acetyl-alpha-D-mannosaminouronate [UDP-N-acetyl-α-D-mannosaminouronate(3−)]: CHEBI:70731; formula C17H22N3O18P2, charge -3; SMILES CC(=O)N[C@@H]1[C@@H](OP(=O)([O-])OP(=O)([O-])OC[C@H]2O[C@@H](n3ccc(=O)[nH]c3=O)[C@H](O)[C@@H]2O)O[C@H](C(=O)[O-])[C@@H](O)[C@@H]1O
- 2 x NADH [NADH(2−)]: CHEBI:57945; formula C21H27N7O14P2, charge -2; SMILES NC(=O)C1=CN([C@@H]2O[C@H](COP(=O)([O-])OP(=O)([O-])OC[C@H]3O[C@@H](n4cnc5c(N)ncnc54)[C@H](O)[C@@H]3O)[C@@H](O)[C@H]2O)C=CC1
- 3 x H(+) [hydron]: CHEBI:15378; formula H, charge 1; SMILES [H+]
Reaction SMILES (left to right): CC(=O)N[C@@H]1[C@@H](OP(=O)([O-])OP(=O)([O-])OC[C@H]2O[C@@H](N3C=CC(=O)NC3=O)[C@H](O)[C@@H]2O)O[C@H](CO)[C@@H](O)[C@@H]1O.NC(=O)C1=CC=C[N+]([C@@H]2O[C@H](COP(=O)([O-])OP(=O)([O-])OC[C@H]3O[C@@H](N4C=NC5=C4N=CN=C5N)[C@H](O)[C@@H]3O)[C@@H](O)[C@H]2O)=C1.NC(=O)C1=CC=C[N+]([C@@H]2O[C@H](COP(=O)([O-])OP(=O)([O-])OC[C@H]3O[C@@H](N4C=NC5=C4N=CN=C5N)[C@H](O)[C@@H]3O)[C@@H](O)[C@H]2O)=C1.[H]O[H]>>CC(=O)N[C@@H]1[C@@H](OP(=O)([O-])OP(=O)([O-])OC[C@H]2O[C@@H](N3C=CC(=O)NC3=O)[C@H](O)[C@@H]2O)O[C@H](C(=O)[O-])[C@@H](O)[C@@H]1O.NC(=O)C1=CN([C@@H]2O[C@H](COP(=O)([O-])OP(=O)([O-])OC[C@H]3O[C@@H](N4C=NC5=C4N=CN=C5N)[C@H](O)[C@@H]3O)[C@@H](O)[C@H]2O)C=CC1.NC(=O)C1=CN([C@@H]2O[C@H](COP(=O)([O-])OP(=O)([O-])OC[C@H]3O[C@@H](N4C=NC5=C4N=CN=C5N)[C@H](O)[C@@H]3O)[C@@H](O)[C@H]2O)C=CC1.[H+].[H+].[H+]
Status: approved, chemically balanced.
Gene Ontology function: GO:0089714 UDP-N-acetyl-D-mannosamine dehydrogenase activity
Cross-references: EcoCyc UDPMANNACADEHYDROG-RXN; MetaCyc UDPMANNACADEHYDROG-RXN; KEGG R03317

Enzymes curated in Swiss-Prot (14 proteins, 14 organisms):
- Campylobacter jejuni: HS11.16, UDP-N-acetyl-D-mannosamine dehydrogenase (A0A0U3AB61; physiological direction left-to-right; experimental; PMID:38382015)
- Escherichia coli (strain K12): wecC, UDP-N-acetyl-D-mannosamine dehydrogenase (P27829; experimental; PMID:381306)
- Methanococcus maripaludis (strain DSM 14266 / JCM 13030 / NBRC 101832 / S2 / LL): wecC, UDP-N-acetyl-D-mannosamine dehydrogenase (Q6LZC3; experimental; PMID:18263721)
- Escherichia coli O157:H7: wecC, UDP-N-acetyl-D-mannosamine dehydrogenase (P67066; by sequence model)
- Methanocaldococcus jannaschii (strain ATCC 43067 / DSM 2661 / JAL-1 / JCM 10045 / NBRC 100440) (Methanococcus jannaschii): wecC, UDP-N-acetyl-D-mannosamine dehydrogenase (Q57871; by similarity)
- Methanococcus aeolicus (strain ATCC BAA-1280 / DSM 17508 / OCM 812 / Nankai-3): wecC, UDP-N-acetyl-D-mannosamine dehydrogenase (A6UU98; by similarity)
- Methanococcus maripaludis (strain C5 / ATCC BAA-1333): wecC, UDP-N-acetyl-D-mannosamine dehydrogenase (A4FY94; by similarity)
- Methanococcus maripaludis (strain C7 / ATCC BAA-1331): wecC, UDP-N-acetyl-D-mannosamine dehydrogenase (A6VK13; by similarity)
- Methanococcus vannielii (strain ATCC 35089 / DSM 1224 / JCM 13029 / OCM 148 / SB): wecC, UDP-N-acetyl-D-mannosamine dehydrogenase (A6USK4; by similarity)
- Pyrococcus horikoshii (strain ATCC 700860 / DSM 12428 / JCM 9974 / NBRC 100139 / OT-3): PH1618, UDP-N-acetyl-D-mannosamine dehydrogenase (O59284; by similarity)
- Salmonella typhi: wecC, UDP-N-acetyl-D-mannosamine dehydrogenase (Q8Z389; by sequence model)
- Salmonella typhimurium (strain LT2 / SGSC1412 / ATCC 700720): wecC, UDP-N-acetyl-D-mannosamine dehydrogenase (Q9L6R4; by sequence model)
- Shigella flexneri: wecC, UDP-N-acetyl-D-mannosamine dehydrogenase (P67067; by sequence model)
- Yersinia pestis: wecC, UDP-N-acetyl-D-mannosamine dehydrogenase (Q8ZAE4; by sequence model)

Literature: PMID:38382015, PMID:18263721
